7-cyano-7-deazaguanine biosynthesis in Rickettsia felis (strain ATCC VR-1525 / URRWXCal2) (Rickettsia azadi)

Class: Purine metabolism

Member: 7-cyano-7-deazaguanine synthase, gene queC (RF_0217), UniProt Q4UMZ0, EC 6.3.4.20
  7-carboxy-7-carbaguanine + NH4(+) + 2 ATP => 7-cyano-7-carbaguanine + 2 AMP + 2 diphosphate + 2 H(+) [RHEA:27982]
  7-carboxy-7-carbaguanine + ATP + H(+) => 7-carboxyadenylyl-7-carbaguanine + diphosphate [RHEA:85175]
  7-carboxyadenylyl-7-carbaguanine + NH4(+) => 7-amido-7-carbaguanine + AMP + 2 H(+) [RHEA:85179]
  7-amido-7-carbaguanine + ATP => 7-iminomethyladenylyl-7-carbaguanine + diphosphate [RHEA:85183]
  7-iminomethyladenylyl-7-carbaguanine => 7-cyano-7-carbaguanine + AMP + H(+) [RHEA:85187]
  Cofactors: Zn(2+)
  Function: Catalyzes the ATP-dependent conversion of 7-carboxy-7-deazaguanine (CDG) to 7-cyano-7-deazaguanine (preQ(0)).
  Evidence for the pathway: by sequence model
Member: 6-carboxy-5,6,7,8-tetrahydropterin synthase, gene queD (RF_1094), UniProt Q4UKI6, EC 4.1.2.50
  7,8-dihydroneopterin 3'-triphosphate + H2O => 6-carboxy-5,6,7,8-tetrahydropterin + triphosphate + acetaldehyde + 2 H(+) [RHEA:27966]
  Cofactors: Zn(2+)
  Evidence for the pathway: by similarity
